Imetit
KEGG compound C17931

Properties:
- Formula: C6H10N4S
- Exact mass: 170.0626
- Mol weight: 170.24

Pathways:
- Histamine H2/H3 receptor agonists/antagonists (map07227)

Cross-references:
- CAS: 102203-18-9
- PubChem: 96024152
- ChEBI: 64156
- PDB-CCD: ITF[PDBj]
- NIKKAJI: J506.341H
